Reaction: CMP + 3',8'-LD1 = CMP-N-acetylneuraminate + Sialyl-3-paragloboside
Not balanced or not checked.
Compounds:
- CMP (MNXM1103302; chebi:60377), C9H12N3O8P, charge -2, SMILES NC1=NC(=O)N([C@@H]2O[C@H](COP(=O)([O-])[O-])[C@@H](O)[C@H]2O)C=C1
- 3',8'-LD1 (MNXM13366; keggG:G00064)
- CMP-N-acetylneuraminate (MNXM728327; keggG:G10616)
- Sialyl-3-paragloboside (MNXM734673; keggG:G00062)

The same reaction in each source database:
- KEGG: CMP-N-acetylneuraminate + Sialyl-3-paragloboside <=> CMP + 3',8'-LD1

Names: alpha-N-acetylneuraminate alpha-2,8-sialyltransferase
EC numbers: 2.4.3.8 (alpha-N-acetylneuraminate alpha-2,8-sialyltransferase)
Source identifiers: KEGG R06032
MetaNetX MNXR146486
